MNXR200404: tyrosine--tRNA ligase

Reaction: diphosphate + AMP + a D-tyrosyl-[tRNATyr] = ATP + D-tyrosine + a tRNATyr
Not balanced or not checked.
Compounds:
- diphosphate (MNXM11; chebi:33019), HO7P2, charge -3, SMILES [H]OP(=O)([O-])OP(=O)([O-])[O-]
- AMP (MNXM728294; chebi:456215), C10H12N5O7P, charge -2, SMILES NC1=NC=NC2=C1N=CN2[C@@H]1O[C@H](COP(=O)([O-])[O-])[C@@H](O)[C@H]1O
- a D-tyrosyl-[tRNATyr] (MNXM743859; metacycM:D-tyrosyl-tRNA-Tyr), C37H44N12O23P3*, charge -2, SMILES [*]OP(=O)([O-])OC[C@H]1O[C@@H](N2C=CC(N)=NC2=O)[C@H](O)[C@@H]1OP(=O)([O-])OC[C@H]1O[C@@H](N2C=CC(N)=NC2=O)[C@H](O)[C@@H]1OP(=O)([O-])OC[C@H]1O[C@@H](N2C=NC3=C(N)N=CN=C32)[C@H](OC(=O)[C@H]([NH3+])CC2=CC=C(O)C=C2)[C@@H]1O
- ATP (MNXM3; chebi:30616), C10H12N5O13P3, charge -4, SMILES NC1=NC=NC2=C1N=CN2[C@@H]1O[C@H](COP(=O)([O-])OP(=O)([O-])OP(=O)([O-])[O-])[C@@H](O)[C@H]1O
- D-tyrosine (MNXM5704; chebi:58570), C9H11NO3, charge 0, SMILES [NH3+][C@H](CC1=CC=C(O)C=C1)C(=O)[O-]
- a tRNATyr (MNXM90668; metacycM:TYR-tRNAs), C28H34N11O21P3*, charge -3, SMILES [*]OP(=O)([O-])OC[C@H]1O[C@@H](N2C=CC(N)=NC2=O)[C@H](O)[C@@H]1OP(=O)([O-])OC[C@H]1O[C@@H](N2C=CC(N)=NC2=O)[C@H](O)[C@@H]1OP(=O)([O-])OC[C@H]1O[C@@H](N2C=NC3=C(N)N=CN=C32)[C@H](O)[C@@H]1O
EC numbers: 6.1.1.1 (tyrosine--tRNA ligase)

The same reaction in each source database:
- MetaCyc RXN-23936: a tRNATyr + D-tyrosine + ATP => a D-tyrosyl-[tRNATyr] + diphosphate + AMP
